MNXR121620: reaction in the MetaNetX namespace

Reaction: (Z)-glucobrassicin (MNXM1370102) + a reduced flavin (MNXM728238) + O2 (MNXM735438) = 4-hydroxyglucobrassicin (MNXM1370919) + an oxidized flavin (MNXM729100) + H2O (WATER)
Not balanced or not checked.
EC numbers: 1.14.13.M51

The same reaction in each source database:
- MetaCyc RXN-2162: glucobrassicin + dioxygen + a reduced [NADPH-hemoprotein reductase] => 4-hydroxyglucobrassicin + an oxidized [NADPH-hemoprotein reductase] + H2O
